Organism: Homo sapiens
Source: miRTarBase
Content: experimentally tested microRNA to target interactions; genes are those of the organism named

Repressed targets with strong evidence (1):
- ZFPM2-AS1 (ZFPM2 antisense RNA 1): Luciferase reporter assay, Western blotting, qRT-PCR (site AGAAAUUCCUG-UACACAUC); PMID 34989314

Weak evidence from HITS-CLIP, PMID 19536157 (1):
- MX2 (MX dynamin like GTPase 2)

Weak evidence from HITS-CLIP, PMID 21572407 (10):
- ROCK2 (Rho associated coiled-coil containing protein kinase 2)
- SLC25A12 (solute carrier family 25 member 12)
- ADD2 (adducin 2)
- HACE1 (HECT domain and ankyrin repeat containing E3 ubiquitin protein ligase 1)
- SVIP (small VCP interacting protein)
- CLVS2 (clavesin 2)
- ADAMTS9 (ADAM metallopeptidase with thrombospondin type 1 motif 9)
- ZNF850 (zinc finger protein 850)
- IGF1R (insulin like growth factor 1 receptor)
- PPP1R16B (protein phosphatase 1 regulatory subunit 16B)

Weak evidence from HITS-CLIP, PMID 23313552 (7):
- ETV3 (ETS variant transcription factor 3)
- CPPED1 (calcineurin like phosphoesterase domain containing 1)
- BAHD1 (bromo adjacent homology domain containing 1)
- PIK3CG (phosphatidylinositol-4,5-bisphosphate 3-kinase catalytic subunit gamma)
- BACH1 (BTB domain and CNC homolog 1)
- WDR3 (WD repeat domain 3)
- TACR3 (tachykinin receptor 3)

Weak evidence from HITS-CLIP, PMID 23824327 (11):
- KIF13A (kinesin family member 13A)
- HAPSTR1 (HUWE1 associated protein modifying stress responses)
- GPRC5A (G protein-coupled receptor class C group 5 member A)
- SEPTIN7 (septin 7)
- RAB11FIP3 (RAB11 family interacting protein 3)
- PHKA1 (phosphorylase kinase regulatory subunit alpha 1)
- ZBTB20 (zinc finger and BTB domain containing 20)
- PTCHD1 (patched domain containing 1)
- AFF2 (ALF transcription elongation factor 2)
- GREM1 (gremlin 1, DAN family BMP antagonist)
- ZNF280B (zinc finger protein 280B)

Weak evidence from HITS-CLIP, PMID 24906430 (8):
C12orf60, CDH6, CNTF, FGF14, LPP, SATB1, SPATA6, ZNF860

Weak evidence from HITS-CLIP, PMID 27418678 (19):
GABRB2 SDK2 SMIM21 SIM1 ARHGEF9 KLF7 RSPO1 GLP1R ZC3H12D FAXC ZDHHC15 MYO5A TLR5 UBE2E3 LRP2BP HPS3 PEAK1 RBBP9 KCNQ3

Weak evidence from PAR-CLIP, HITS-CLIP, PMID 21572407 (27):
- ADH1B (alcohol dehydrogenase 1B (class I), beta polypeptide)
- AMER1 (APC membrane recruitment protein 1)
- ARHGAP42 (Rho GTPase activating protein 42)
- ATP7A (ATPase copper transporting alpha)
- BMPR1A (bone morphogenetic protein receptor type 1A)
- CDON (cell adhesion associated, oncogene regulated)
- CHORDC1 (cysteine and histidine rich domain containing 1)
- CYP4V2 (cytochrome P450 family 4 subfamily V member 2)
- EPHA1 (EPH receptor A1)
- HHIP (hedgehog interacting protein)
- LRRC31 (leucine rich repeat containing 31)
- MARCHF3 (membrane associated ring-CH-type finger 3)
- MMADHC (metabolism of cobalamin associated D)
- OSBPL9 (oxysterol binding protein like 9)
- PLEKHM3 (pleckstrin homology domain containing M3)
- POT1 (protection of telomeres 1)
- RRAGC (Ras related GTP binding C)
- SERTM1 (serine rich and transmembrane domain containing 1)
- SMAD9 (SMAD family member 9)
- SSPN (sarcospan)
- TAOK1 (TAO kinase 1)
- TMEM47 (transmembrane protein 47)
- TRIM42 (tripartite motif containing 42)
- UGT2B4 (UDP glucuronosyltransferase family 2 member B4)
- USF3 (upstream transcription factor family member 3)
- ZHX3 (zinc fingers and homeoboxes 3)
- ZNF562 (zinc finger protein 562)

Weak evidence from PAR-CLIP, PMID 20371350 (26):
- ADO (2-aminoethanethiol dioxygenase)
- BICD2 (BICD cargo adaptor 2)
- CLIP4 (CAP-Gly domain containing linker protein family member 4)
- DCAF8 (DDB1 and CUL4 associated factor 8)
- DLC1 (DLC1 Rho GTPase activating protein)
- DMD (dystrophin)
- EIF5 (eukaryotic translation initiation factor 5)
- HNRNPDL (heterogeneous nuclear ribonucleoprotein D like)
- KATNAL1 (katanin catalytic subunit A1 like 1)
- KCNJ6 (potassium inwardly rectifying channel subfamily J member 6)
- LRRC59 (leucine rich repeat containing 59)
- PLAG1 (PLAG1 zinc finger)
- RBM41 (RNA binding motif protein 41)
- RGS5 (regulator of G protein signaling 5)
- SCP2 (sterol carrier protein 2)
- SDCBP (syndecan binding protein)
- SERBP1 (SERPINE1 mRNA binding protein 1)
- SIGMAR1 (sigma receptor chaperone 1)
- SMC1A (structural maintenance of chromosomes 1A)
- SYT9 (synaptotagmin 9)
- TRIM13 (tripartite motif containing 13)
- ZFHX2 (zinc finger homeobox 2)
- ZNF138 (zinc finger protein 138)
- ZNF268 (zinc finger protein 268)
- ZNF350 (zinc finger protein 350)
- ZNF544 (zinc finger protein 544)

Weak evidence from PAR-CLIP, PMID 21572407 (39):
- ABI2 (abl interactor 2)
- ACBD5 (acyl-CoA binding domain containing 5)
- AIMP1 (aminoacyl tRNA synthetase complex interacting multifunctional protein 1)
- AR (androgen receptor)
- ATP2A2 (ATPase sarcoplasmic/endoplasmic reticulum Ca2+ transporting 2)
- BRWD3 (bromodomain and WD repeat domain containing 3)
- BTG3 (BTG anti-proliferation factor 3)
- CALM1 (calmodulin 1)
- CBX1 (chromobox 1)
- CCSER2 (coiled-coil serine rich protein 2)
- CRIM1 (cysteine rich transmembrane BMP regulator 1)
- CTSE (cathepsin E)
- EDA2R (ectodysplasin A2 receptor)
- FBXL20 (F-box and leucine rich repeat protein 20)
- FNIP1 (folliculin interacting protein 1)
- FOXP1 (forkhead box P1)
- FREM2 (FRAS1 related extracellular matrix 2)
- GPBP1L1 (GC-rich promoter binding protein 1 like 1)
- GXYLT2 (glucoside xylosyltransferase 2)
- HMGN3 (high mobility group nucleosomal binding domain 3)
- IGLON5 (IgLON family member 5)
- IRS1 (insulin receptor substrate 1)
- LIFR (LIF receptor subunit alpha)
- MAPK6 (mitogen-activated protein kinase 6)
- MBNL2 (muscleblind like splicing regulator 2)
- MKLN1 (muskelin 1)
- MXD1 (MAX dimerization protein 1)
- NDFIP2 (Nedd4 family interacting protein 2)
- NR3C1 (nuclear receptor subfamily 3 group C member 1)
- PCDH11Y (protocadherin 11 Y-linked)
- PLCB1 (phospholipase C beta 1)
- PLP1 (proteolipid protein 1)
- RCC2 (regulator of chromosome condensation 2)
- SERTAD3 (SERTA domain containing 3)
- SNX4 (sorting nexin 4)
- SPPL3 (signal peptide peptidase like 3)
- TRAF5 (TNF receptor associated factor 5)
- TUB (TUB bipartite transcription factor)
- YIPF6 (Yip1 domain family member 6)

Weak evidence from PAR-CLIP, PMID 22012620 (5):
BMS1, C19orf12, INVS, MOGAT1, ZNF76

Weak evidence from PAR-CLIP, PMID 22100165 (3):
EVX2 ZNF264 CUL3

Weak evidence from PAR-CLIP, PMID 23446348 (77):
F2RL1 TRMO CYGB ETV6 CDKL1 SOX5 CNTNAP5 GLRX2 CD226 KLHL23 NRF1 DOCK7 MAP7D1 CHAF1B IL6ST GTF2H1 ABHD13 EFCAB11 NELL2 RBM22 POPDC1 SEC23IP VENTX SLC35E3 KAT6A
MLLT3 DCUN1D3 DBT CSRNP3 USP25 TMED7 CFL2 PAPSS2 KANSL1L LHFPL5 UBN2 KCNJ3 XRCC3 GRIN2B OTX1 STARD8 AMMECR1 TSPAN2 SRGAP2 PDE10A PMAIP1 ABHD18 NCAM2 DMAC2L CYP4F11
PPIL1 YWHAZ LDLR NLGN3 YWHAQ DUSP7 PURA ENTHD1 SENP1 TRIM2 HNRNPA0 PALM2AKAP2 E2F8 CALML4 EPHA5 HMGB2 PLEKHA3 WDR72 BRCC3 ANG ITGA1 NAA25 EPOR KCNK12 TECRL
TSC22D3 CEP104

Weak evidence from PAR-CLIP, PMID 23592263 (18):
FAM177A1, INSIG2, KIAA1191, LMBR1L, LMNB2, LOXL2, LYPLAL1, NT5C1B, NT5C1B-RDH14, PCGF3, PTPRJ, RASAL2, SLC2A14, SLITRK4, TADA2B, TRIM44, UGCG, YTHDC1

Weak evidence from PAR-CLIP, PMID 24398324 (4):
ZNG1A, KPNA5, ZNG1E, PRRG4

Weak evidence from PAR-CLIP, PMID 26701625 (3):
DKK1 PPARD EIF2S3

Weak evidence from PAR-CLIP, PMID 27292025 (2):
ACVR2B SLC24A3

microRNA: hsa-miR-511-3p
